# DMO2

Organism: Saccharomyces cerevisiae S288C
Source: Gene Ontology annotations (SGD)

Targets (1):
- TIM17 (S000003679), protein transporter TIM17: target of protein-disulfide reductase activity, mutant phenotype, during or as part of chaperone-mediated protein complex assembly, PMID 39753782

Regulator gene: S000002316, Dmo2p
